Left side:
- (2S)-3-[(2S)-3,5-dioxo-4-[(2E,4R,6R,8E,10E,12E)-4,6,12-trimethyltetradeca-2,8,10,12-tetraenoyl]pyrrolidin-2-yl]-2-hydroxy-2-methylpropanoate [(5S)-5-[(2S)-2-carboxylato-2-hydroxy-2-methylethyl]-2,4-dioxo-3-[(2E,4R,6R,8E,10E,12E)-4,6,12-trimethyltetradeca-2,8,10,12-tetraenoyl]pyrrolidin-3-ide]: CHEBI:167907; formula C25H33NO6, charge -2; SMILES C/C=C(C)/C=C/C=C/C[C@@H](C)C[C@@H](C)/C=C/C(=O)[C-]1C(=O)N[C@@H](C[C@](C)(O)C(=O)[O-])C1=O
Right side:
- sch 210972 [sch 210972(2−)]: CHEBI:167897; formula C25H33NO6, charge -2; SMILES C/C=C(\C)[C@H]1C=C[C@H]2C[C@@H](C)C[C@@H](C)[C@@H]2[C@H]1/C([O-])=C1/C(=O)N[C@@H](C[C@](C)(O)C(=O)[O-])C1=O
Reaction SMILES (left to right): C/C=C(C)/C=C/C=C/C[C@@H](C)C[C@@H](C)/C=C/C(=O)[C-]1C(=O)N[C@@H](C[C@](C)(O)C(=O)[O-])C1=O>>[H][C@]12[C@H](C)C[C@H](C)C[C@]1([H])C=C[C@]([H])(/C(C)=C/C)[C@@H]2/C([O-])=C1/C(=O)N[C@@H](C[C@](C)(O)C(=O)[O-])C1=O
Status: approved, chemically balanced.

Enzymes curated in Swiss-Prot (2 proteins, 2 organisms):
- Chaetomium globosum (strain ATCC 6205 / CBS 148.51 / DSM 1962 / NBRC 6347 / NRRL 1970) (Soil fungus): cghA, Diels-Alderase cghA (Q2HBN6; physiological direction left-to-right; experimental; PMID:26360642)
- Hapsidospora irregularis: tas3, Diels-Alderase tas3 (A0A0F7GGT4; physiological direction left-to-right; experimental; PMID:25885659)

Literature: PMID:26360642, PMID:25885659

These participants make up RHEA:67268: (2S)-3-[(2S)-3,5-dioxo-4-[(2E,4R,6R,8E,10E,12E)-4,6,12-trimethyltetradeca-2,8,10,12-tetraenoyl]pyrrolidin-2-yl]-2-hydroxy-2-methylpropanoate = sch 210972
